Curated chemical-gene interactions, Comparative Toxicogenomics Database
Organism: Homo sapiens

The compound binds to protein:
- DRD2 (PMID 18058087)

Compound: FLB 457 (MeSH C065065)
